Possible Homo sapiens genes, matched automatically to the figure's text: HGF, WNT2, NOTCH1, WNT9B

Caption: Main signaling pathways involving LSEC during liver regeneration. Crosstalk between hepatocytes and LSEC is crucial during regeneration. In a healthy liver, VEGF pathways induce a pro-regenerative state whereas after liver injury Notch and Akt pathways are activated leading to a pro-fibrotic phenotype. In addition, bone marrow cells (BM SPC) may be recruited by LSEC through VEGF/sdf-1 pathway and engraft in the liver.
Paper: The Endothelium as a Driver of Liver Fibrosis and Regeneration. Erica Lafoz, et al. Cells. 2020 Apr;9(4):929. PMC7226820, F3
Pathway figure: Main signaling pathways involving LSEC during liver regeneration
